Herrgård2008_MetabolicNetwork_Yeast (BioModels MODEL0072364382): Pantothenate and CoA Biosynthesis
Organism: Saccharomyces cerevisiae
23 reactions.

- Coenzyme A + H2O <-> 2 H+ + Pantetheine 4'-phosphate + Adenosine 3',5'-bisphosphate in the mitochondrion. acyl carrier protein synthase, mitochondrial (EC 2.7.8.7), no gene assigned.
- ATP + H+ + Pantetheine 4'-phosphate <-> Dephospho-CoA + Diphosphate in the mitochondrion. panthetheine-phosphate adenylyltransferase, no gene assigned.
- ATP + Dephospho-CoA <-> ADP + Coenzyme A + H+ in the mitochondrion. dephospho-CoA kinase, mitochondrial, no gene assigned.
- L-Alanine + H+ + Pimeloyl-CoA <-> 8-Amino-7-oxononanoate + CO2 + Coenzyme A in the cytoplasm. 8-amino-7-oxononanoate synthase, no gene assigned. PMID 16269718.
- 8-Amino-7-oxononanoate + S-Adenosyl-L-methionine <-> S-Adenosyl-4-methylthio-2-oxobutanoate + 7,8-Diaminononanoate in the cytoplasm. adenosylmethionine-8-amino-7-oxononanoate transaminase (EC 2.6.1.62), no gene assigned.
- ATP + CO2 + 7,8-Diaminononanoate <-> ADP + Dethiobiotin + 3 H+ + Phosphate in the cytoplasm. dethiobiotin synthase (EC 6.3.3.3), no gene assigned.
- Dethiobiotin + Sulfur <-> Biotin + 2 H+ in the cytoplasm. biotin synthase (EC 2.8.1.6), no gene assigned.
- ATP + Biotin + H+ <-> Biotinyl-5'-AMP + Diphosphate in the cytoplasm. biotin-[acetyl-CoA-carboxylase] ligase (EC 6.3.4.9), no gene assigned. PMID 9688262.
- Coenzyme A + H2O <-> 2 H+ + Pantetheine 4'-phosphate + Adenosine 3',5'-bisphosphate in the peroxisome. CoA hydrolase (peroxisomal), no gene assigned. PMID 10922370.
- 2-Dehydropantoate + H+ + Nicotinamide adenine dinucleotide phosphate - reduced <-> Nicotinamide adenine dinucleotide phosphate + (R)-Pantoate in the mitochondrion. 2-dehydropantoate 2-reductase, mitochondrial (EC 1.1.1.86), no gene assigned.
- 3-Methyl-2-oxobutanoate + H2O + 5,10-Methylenetetrahydrofolate <-> 2-Dehydropantoate + 5,6,7,8-Tetrahydrofolate in the cytoplasm. 3-methyl-2-oxobutanoate hydroxymethyltransferase (EC 2.1.2.11), no gene assigned.
- 2-Dehydropantoate + H+ + Nicotinamide adenine dinucleotide phosphate - reduced <-> Nicotinamide adenine dinucleotide phosphate + (R)-Pantoate in the cytoplasm. 2-dehydropantoate 2-reductase (EC 1.1.1.169), no gene assigned.
- beta-Alanine + ATP + (R)-Pantoate <-> AMP + H+ + (R)-Pantothenate + Diphosphate in the cytoplasm. pantothenate synthase (EC 6.3.2.1), no gene assigned.
- ATP + (R)-Pantothenate <-> D-4'-Phosphopantothenate + ADP + H+ in the cytoplasm. pantothenate kinase (EC 2.7.1.33), no gene assigned.
- D-4'-Phosphopantothenate + CTP + L-Cysteine <-> N-((R)-4-Phosphopantothenoyl)-L-cysteine + CMP + H+ + Diphosphate in the cytoplasm. phosphopantothenate-cysteine ligase, no gene assigned.
- N-((R)-4-Phosphopantothenoyl)-L-cysteine + H+ <-> CO2 + Pantetheine 4'-phosphate in the cytoplasm. phosphopantothenoylcysteine decarboxylase, no gene assigned.
- ATP + H+ + Pantetheine 4'-phosphate <-> Dephospho-CoA + Diphosphate in the cytoplasm. pantetheine-phosphate adenylyltransferase, no gene assigned.
- ATP + Dephospho-CoA <-> ADP + Coenzyme A + H+ in the cytoplasm. dephospho-CoA kinase, no gene assigned.
- N1-Acetylspermine + H2O + O2 <-> N1-Acetylspermidine + 3-Aminopropanal + Hydrogen peroxide in the cytoplasm. poylamine oxidase (EC 1.5.3.11), no gene assigned. PMID 12670477.
- N1-Acetylspermidine + H2O + O2 <-> 3-Aminopropanal + N-Acetylputrescine + Hydrogen peroxide in the cytoplasm. polyamine oxidase (EC 1.5.3.11), no gene assigned. PMID 12670477.
- 3-Aminopropanal + H2O + Nicotinamide adenine dinucleotide <-> beta-Alanine + 2 H+ + Nicotinamide adenine dinucleotide - reduced in the cytoplasm. aldehyde dehydrogenase (3-aminopropanal, NAD) (EC 1.2.1.5), no gene assigned. PMID 12586697.
- 3-Aminopropanal + H2O + Nicotinamide adenine dinucleotide <-> beta-Alanine + 2 H+ + Nicotinamide adenine dinucleotide - reduced in the cytoplasm. aldehyde dehydrogenase (3-aminopropanal, NAD) (EC 1.2.1.5), no gene assigned. PMID 12586697.
- H2O + O2 + Spermine <-> 3-Aminopropanal + Hydrogen peroxide + Spermidine in the cytoplasm. poylamine oxidase (EC 1.5.3.11), no gene assigned. PMID 12670477.